Pathway figure: Biosynthetic pathway of main structural types of Amaryllidaceae alkaloids identified in the genus Nerine
Paper: The Genus Nerine Herb. (Amaryllidaceae): Ethnobotany, Phytochemistry, and Biological Activity. Lucie Cahlíková, et al. Molecules. 2019 Dec;24(23):4238. PMC6930486, F1

Caption: Biosynthetic pathway of main structural types of Amaryllidaceae alkaloids identified in the genus Nerine [,].
